Pathway: 2-deoxy-D-ribose 1-phosphate degradation
Organism: Aliivibrio fischeri (strain ATCC 700601 / ES114) (Vibrio fischeri)

Class: Carbohydrate degradation

Sub-pathway: D-glyceraldehyde 3-phosphate and acetaldehyde from 2-deoxy-alpha-D-ribose 1-phosphate
Step 1 of 2: Phosphopentomutase, gene deoB (VF_0506), UniProt Q5E7J5, EC 5.4.2.7
  2-deoxy-alpha-D-ribose 1-phosphate = 2-deoxy-D-ribose 5-phosphate [RHEA:27658]
  alpha-D-ribose 1-phosphate = D-ribose 5-phosphate [RHEA:18793]
  Cofactors: Mn(2+)
  Location: Cytoplasm
  Function: Isomerase that catalyzes the conversion of deoxy-ribose 1-phosphate (dRib-1-P) and ribose 1-phosphate (Rib-1-P) to deoxy-ribose 5-phosphate (dRib-5-P) and ribose 5-phosphate (Rib-5-P), respectively.
  Evidence for the pathway: by sequence model
Step 2 of 2: Deoxyribose-phosphate aldolase, gene deoC (VF_0504), UniProt Q5E7J7, EC 4.1.2.4
  2-deoxy-D-ribose 5-phosphate = D-glyceraldehyde 3-phosphate + acetaldehyde [RHEA:12821]
  Location: Cytoplasm
  Evidence for the pathway: by sequence model
